Type: chemical
Organism: Homo sapiens

Targets:
1. [this chemical] down-regulates FLT1 by chemical inhibition. Other
2. [this chemical] down-regulates the activity of KDR by chemical inhibition. PMID 22037378
3. [this chemical] down-regulates KDR by chemical inhibition. Other
4. [this chemical] down-regulates KIT by chemical inhibition. Other

Regulator: vatalanib
Identifier: CHEBI:90620